Organism: Homo sapiens
Assembly: Homodimer

Components:
- PKM (Pyruvate kinase PKM, UniProt P14618-1), 2 copies

Disease: Enhances sustained cell proliferation resulting in tumour growth.
EC: 2.7.10.2, 2.7.11.1
Rhea reactions: RHEA:10596, RHEA:46608
Evidence: biological system reconstruction evidence based on inference from background scientific knowledge used in manual assertion (ECO:0005547)
References: PMID 24508027, PMID 23576436

Complex: PKM2 pyruvate kinase complex (dimer)
Complex Portal accession: CPX-3057
Also called: KPYM protein kinase complex

A protein kinase promoting aerobic glycolysis under glucose starvation conditions when it switches from the highly active tetrameric pyruvate kinase (CPX-3058) to the less active dimeric protein kinase. Regulates gene expression and cell proliferation by binding transcription factors such as Histone pThr12-H3, Oct-4 (Q01860), Stat3 (P40763), pTyr333-β-catenin (P35222). Often, but not always, phosphorylates the transcription factor using beta-d-fructofuranose 1,6-bisphosphate (CHEBI:28013) as phosphate donor. Nuclear translocation is induced by PIAS3-mediated sumoylation and ERK2-mediated phosphorylation on ser-37. Redirects glucose-derived carbons towards biosynthesis, indirectly supporting the Warburg effect, by regulating gene expression in the nucleus. This switch is tightly controlled by oncogenes, tumor suppressors and growth signals and affected by post-translational modifications of PKM2. Important allosteric affectors for the dimeric state are human papilloma virus E7, promyelocytic leukemia (PML, P29590), EGFR-mediated-pY46-MUC1-C (P15941), phosphor-tyrosine proteins and SAICAR (succinyl-5-aminoimidazole-4-carboxamide-1-ribose-50-phosphate). The protein kinase activity is inhibited by the presence of ADP (CHEBI:16761) and the PKM2 activator beta-d-fructofuranose 1,6-bisphosphate (CHEBI:28013) in which case PKM2 reverts to pyruvate kinase activity. When bound to SAICAR it most likely forms a heterodimer but may retain its function as pyruvate kinase.

Gene Ontology: PKM2 protein kinase complex (GO:1990360); protein kinase activity (GO:0004672); regulation of glycolytic process (GO:0006110)